RHEA:75415: N-methylmyosmine + H2O = pseudooxynicotine

Participants:
- N-methylmyosmine: CHEBI:193521; formula C10H13N2, charge 1; SMILES C[NH+]1CCC=C1c1cccnc1
- H2O [water]: CHEBI:15377; formula H2O, charge 0; SMILES O
- pseudooxynicotine [pseudooxynicotinium(1+)]: CHEBI:66878; formula C10H15N2O, charge 1; SMILES C[NH2+]CCCC(=O)c1cccnc1
Reaction SMILES (left to right): C[NH+]1CCC=C1C1=CC=CN=C1.[H]O[H]>>C[NH2+]CCCC(=O)C1=CC=CN=C1
Status: approved, chemically balanced.
Cross-references: MetaCyc RXN-13077
Comment: This reaction can occur spontaneously. Published in: Brandange, S., Lindblom, L., Pilotti, A., Rodriguez, B. Ring-chain tautomerism of pseudooxynicotine and some other iminium compounds. Acta Chem. Scand. (1983) 38B: 617-622. DOI: dx.doi.org/10.3891/acta.chem.scand.37b-0617

Literature: PMID:24204321
